# nucleosome assembly protein 1-like 4
KEGG ortholog K11282
Symbol: NAP1L4, NAP2

Functional classification
  KEGG Orthology (KO) > Brite Hierarchies > Protein families: genetic information processing > Chromosome and associated proteins
  Chromosome and associated proteins > Eukaryotic type > Nucleosome assembly factors > Histone chaperones > NAPs (Nucleosome assembly proteins)

Genes in model organisms
  Homo sapiens (human): NAP1L4
  Mus musculus (house mouse): Nap1l4
  Drosophila melanogaster (fruit fly): CG3708
  Rattus norvegicus (rat): Nap1l4
  Danio rerio (zebrafish): nap1l4a, nap1l4b

References
  Attia M et al. Interaction between nucleosome assembly protein 1-like family members. J Mol Biol 407:647-60 (2011) PMID:21333655
